MNXR102855: Phosphatidylinositol phospholipase C (C16:0,C18:2)

Reaction: 1D-myo-inositol 1-phosphate (MNXM1364687) + Diacylglycerol (homo sapiens, C16:0, C18:2) (MNXM145895) = Phosphatidylinositol (homo sapiens, C16:0, C18:2) (MNXM147261) + H2O (WATER)
Not balanced or not checked.

The same reaction in each source database:
- BiGG PIPLC_16_0_18_2 (Phosphatidylinositol phospholipase C (C16:0,C18:2)): H+ + 1D-myo-Inositol 1-phosphate + Diacylglycerol (homo sapiens, C16:0, C18:2) = H2O H2O + Phosphatidylinositol (homo sapiens, C16:0, C18:2)
